pentose phosphate pathway
GO-CAM causal activity model. Organism: Saccharomyces cerevisiae S288C.

Steps, upstream to downstream:
1. glucose-6-phosphate dehydrogenase activity, enabled by ZWF1 [automatically integrated combinatorial: GO_REF:0000123]
   D-glucopyranose 6-phosphate + NADP(3-) => hydron + NADPH(4-) + 6-O-phosphonato-D-glucono-1,5-lactone(2-) [GO_REF:0000123]
   occurs in: cytosol [GO_REF:0000123]
   part of: pentose-phosphate shunt [GO_REF:0000123]
   provides input for step 3 (SOL3 6-phosphogluconolactonase activity) [automatically integrated combinatorial: GO_REF:0000123]; step 2 (SOL4 6-phosphogluconolactonase activity) [automatically integrated combinatorial: GO_REF:0000123]

2. 6-phosphogluconolactonase activity, enabled by SOL4 [automatically integrated combinatorial: GO_REF:0000123]
   6-O-phosphonato-D-glucono-1,5-lactone(2-) + water => 6-phosphonatooxy-D-gluconate + hydron [GO_REF:0000123]
   occurs in: cytosol [GO_REF:0000123]
   part of: pentose-phosphate shunt [GO_REF:0000123]
   provides input for step 5 (GND1 phosphogluconate dehydrogenase (decarboxylating) activity) [automatically integrated combinatorial: GO_REF:0000123]; step 4 (GND2 phosphogluconate dehydrogenase (decarboxylating) activity) [automatically integrated combinatorial: GO_REF:0000123]

3. 6-phosphogluconolactonase activity, enabled by SOL3 [automatically integrated combinatorial: GO_REF:0000123]
   water + 6-O-phosphonato-D-glucono-1,5-lactone(2-) => hydron + 6-phosphonatooxy-D-gluconate [GO_REF:0000123]
   occurs in: cytosol [GO_REF:0000123]
   part of: pentose-phosphate shunt [GO_REF:0000123]
   provides input for step 5 (GND1 phosphogluconate dehydrogenase (decarboxylating) activity) [automatically integrated combinatorial: GO_REF:0000123]; step 4 (GND2 phosphogluconate dehydrogenase (decarboxylating) activity) [automatically integrated combinatorial: GO_REF:0000123]

4. phosphogluconate dehydrogenase (decarboxylating) activity, enabled by GND2 [automatically integrated combinatorial: GO_REF:0000123]
   6-phosphonatooxy-D-gluconate + NADP(3-) => D-ribulose 5-phosphate(2-) + carbon dioxide + NADPH(4-) [GO_REF:0000123]
   occurs in: cytosol [GO_REF:0000123]
   part of: pentose-phosphate shunt [GO_REF:0000123]
   provides input for step 7 (RKI1 ribose-5-phosphate isomerase activity) [automatically integrated combinatorial: GO_REF:0000123]; step 6 (RPE1 D-ribulose-phosphate 3-epimerase activity) [automatically integrated combinatorial: GO_REF:0000123]

5. phosphogluconate dehydrogenase (decarboxylating) activity, enabled by GND1 [automatically integrated combinatorial: GO_REF:0000123]
   NADP(3-) + 6-phosphonatooxy-D-gluconate => carbon dioxide + NADPH(4-) + D-ribulose 5-phosphate(2-) [GO_REF:0000123]
   occurs in: cytosol [GO_REF:0000123]
   part of: pentose-phosphate shunt [GO_REF:0000123]
   provides input for step 7 (RKI1 ribose-5-phosphate isomerase activity) [automatically integrated combinatorial: GO_REF:0000123]; step 6 (RPE1 D-ribulose-phosphate 3-epimerase activity) [automatically integrated combinatorial: GO_REF:0000123]

6. D-ribulose-phosphate 3-epimerase activity, enabled by RPE1 [automatically integrated combinatorial: GO_REF:0000123]
   D-ribulose 5-phosphate(2-) => D-xylulose 5-phosphate(2-) [GO_REF:0000123]
   occurs in: cytosol [GO_REF:0000123]
   part of: pentose-phosphate shunt [GO_REF:0000123]
   provides input for step 9 (TKL1 transketolase activity) [automatically integrated combinatorial: GO_REF:0000123]; step 8 (TKL2 transketolase activity) [automatically integrated combinatorial: GO_REF:0000123]

7. ribose-5-phosphate isomerase activity, enabled by RKI1 [automatically integrated combinatorial: GO_REF:0000123]
   D-ribulose 5-phosphate(2-) => D-ribofuranose 5-phosphate(2-) [GO_REF:0000123]
   occurs in: cytosol [GO_REF:0000123]
   part of: pentose-phosphate shunt [GO_REF:0000123]
   provides input for step 9 (TKL1 transketolase activity) [automatically integrated combinatorial: GO_REF:0000123]; step 8 (TKL2 transketolase activity) [automatically integrated combinatorial: GO_REF:0000123]

8. transketolase activity, enabled by TKL2
   D-xylulose 5-phosphate(2-) + D-ribofuranose 5-phosphate(2-) => sedoheptulose 7-phosphate(2-) + D-glyceraldehyde 3-phosphate(2-) [GO_REF:0000123]
   occurs in: cytosol [GO_REF:0000123]
   part of: pentose-phosphate shunt [GO_REF:0000123]
   provides input for step 10 (TAL1 transaldolase activity) [automatically integrated combinatorial: GO_REF:0000123]

9. transketolase activity, enabled by TKL1 [automatically integrated combinatorial: GO_REF:0000123]
   D-xylulose 5-phosphate(2-) + D-ribofuranose 5-phosphate(2-) => sedoheptulose 7-phosphate(2-) + D-glyceraldehyde 3-phosphate(2-) [GO_REF:0000123]
   occurs in: cytosol [GO_REF:0000123]
   part of: pentose-phosphate shunt [GO_REF:0000123]
   provides input for step 10 (TAL1 transaldolase activity) [automatically integrated combinatorial: GO_REF:0000123]

10. transaldolase activity, enabled by TAL1 [automatically integrated combinatorial: GO_REF:0000123]
   sedoheptulose 7-phosphate(2-) + D-glyceraldehyde 3-phosphate(2-) => D-erythrose 4-phosphate(2-) + beta-D-fructofuranose 6-phosphate(2-) [GO_REF:0000123]
   occurs in: cytosol [GO_REF:0000123]
   part of: pentose-phosphate shunt [GO_REF:0000123]
   provides input for step 12 (TKL1 transketolase activity) [automatically integrated combinatorial: GO_REF:0000123]; step 11 (TKL2 transketolase activity) [automatically integrated combinatorial: GO_REF:0000123]

11. transketolase activity, enabled by TKL2 [automatically integrated combinatorial: GO_REF:0000123]
   D-erythrose 4-phosphate(2-) + D-xylulose 5-phosphate(2-) => beta-D-fructofuranose 6-phosphate(2-) + D-glyceraldehyde 3-phosphate(2-) [GO_REF:0000123]
   occurs in: cytosol [GO_REF:0000123]
   part of: pentose-phosphate shunt [GO_REF:0000123]

12. transketolase activity, enabled by TKL1 [automatically integrated combinatorial: GO_REF:0000123]
   D-erythrose 4-phosphate(2-) + D-xylulose 5-phosphate(2-) => beta-D-fructofuranose 6-phosphate(2-) + D-glyceraldehyde 3-phosphate(2-) [GO_REF:0000123]
   occurs in: cytosol [GO_REF:0000123]
   part of: pentose-phosphate shunt [GO_REF:0000123]

Gene products: GND1, GND2, RKI1, RPE1, SOL3, SOL4, TAL1, TKL1, TKL2, ZWF1